Subunit: BMI1
Organism: Homo sapiens

Complexes listed under this subunit:
1. BMI1 x2 [PDB; PDB:6wi8]
2. BMI1-HPH1-HPH2 complex: BMI1, PHC1, PHC2 [CORUM, Compleat; PMID 9121482]
3. Bmi1-Mel18-Mph1-M33 polycomb repressor complex: BMI1 x2, PCGF2, PHC1, CBX2 [Compleat; PMID 9009205]